Pathway figure: Mitochondria-mediated regulated cell death
Paper: Output Regulation and Function Optimization of Mitochondria in Eukaryotes. Miaolin Zeng, et al. Front Cell Dev Biol. 2020;8:598112. PMC7718039, F3
Possible Homo sapiens genes, matched automatically to the figure's text: PARP1, CA1, BID, TNF, FADD, MLKL, RIPK1, RIPK3

Caption: Mitochondria-mediated regulated cell death. (A) Mitochondrial apoptosis. Signals from mitochondrial injury stimulate the synthesis of BH3-only proteins, which can activate BAX/BAK on mitochondrial membrane to cause MOMP when the isolation of anti-apoptotic Bcl-2 proteins is exceeded. Cytochrome C interacts with APAF-1 to form the heptameric apoptosome, which initiates the caspase cascade to execute apoptosis. Activation of caspases can be inhibited by XIAP, which in turn is blocked by SMAC and OMI. Activated caspases 3 and 7 cleave cell components, including nuclear DNA and ultimately cause apoptosis. (B) Parthanatos. Mitochondrial abnormalities can also directly lead to nuclear DNA damage, which activates PARP1 to deplete NAD+, thereby inhibiting glycolytic production of pyruvate and NADH. In the absence of substrates, mitochondrial depolarization triggers the release of AIF, leading to parthanatos. (C) Exogenous apoptosis. The release of contents during mitochondrial injury activates immune cells and leads to the release of TNF. After TNF binds to TNFR1, FADD is recruited and caspase 8 is activated, directly activating caspase 3/7 to induce apoptosis. Caspase 8 can also activate BID to enter the mitochondrial apoptosis pathway. In this process, cardiolipin provides an anchor and an activating platform for caspase-8 and BID at the mitochondrial membrane surface. (D) Necroptosis. RIPK1 is also recruited after the binding of TNF and TNFR1, but recruited RIPK1 is usually ubiquitinated and inactivated. ROS, acidosis and other factors can lead to deubiquitination of RIPK1, which in turn leads to phosphorylation of RIPK3 and MLKL, leading to interruption of membrane continuity and necrosis. However, in most cases, simultaneous activation of caspase 8 can lyse RIPK1 and RIPK3 and truncate the Necroptosis.
